Protein ubiquitination in Candida albicans (strain SC5314 / ATCC MYA-2876) (Yeast)

Class: Protein modification

Member: E3 ubiquitin-protein ligase BRE1, gene BRE1 (CAALFM_C500210CA), UniProt Q5A4X0, EC 2.3.2.27
  S-ubiquitinyl-[E2 ubiquitin-conjugating enzyme]-L-cysteine + [acceptor protein]-L-lysine = [E2 ubiquitin-conjugating enzyme]-L-cysteine + N(6)-ubiquitinyl-[acceptor protein]-L-lysine.
  Location: Nucleus
Member: Postreplication repair E3 ubiquitin-protein ligase RAD18, gene RAD18 (CAALFM_C601770WA), UniProt Q5A4N5, EC 2.3.2.27
  S-ubiquitinyl-[E2 ubiquitin-conjugating enzyme]-L-cysteine + [acceptor protein]-L-lysine = [E2 ubiquitin-conjugating enzyme]-L-cysteine + N(6)-ubiquitinyl-[acceptor protein]-L-lysine.
  Location: Nucleus
  Evidence for the pathway: by similarity
Member: DNA-dependent ATPase/E3 ubiquitin-protein ligase RAD5, gene RAD5 (CAALFM_C200350WA), UniProt Q5ACX1, EC 2.3.2.27, 3.6.4.-
  S-ubiquitinyl-[E2 ubiquitin-conjugating enzyme]-L-cysteine + [acceptor protein]-L-lysine = [E2 ubiquitin-conjugating enzyme]-L-cysteine + N(6)-ubiquitinyl-[acceptor protein]-L-lysine.
  ATP + H2O => ADP + phosphate + H(+) [RHEA:13065]
  Cofactors: Mg(2+), Mn(2+), Ca(2+)
  Location: Nucleus. Chromosome
  Evidence for the pathway: by similarity
Member: Ubiquitin-conjugating enzyme E2 2, gene UBC2 (CAALFM_C703870WA), UniProt O74201, EC 2.3.2.23
  S-ubiquitinyl-[E1 ubiquitin-activating enzyme]-L-cysteine + [E2 ubiquitin-conjugating enzyme]-L-cysteine = [E1 ubiquitin-activating enzyme]-L-cysteine + S-ubiquitinyl-[E2 ubiquitin-conjugating enzyme]-L-cysteine.
  Location: Cytoplasm. Nucleus
  Evidence for the pathway: by sequence model
